ModelSEED biochemistry: EC 1.16.9

2 reactions.

iron:rusticyanin reductase (rxn22373): Fe+2 + Oxidized-Rusticyanins <=> Fe+3 + Reduced-Rusticyanins. EC 1.16.9.1; MetaCyc RXN-12075; also called Cyc2; Fe(II):rusticyanin oxidoreductase
unnamed reaction (rxn42163): Fe+3 [outside] + Reduced-Rusticyanins [inside] <=> Fe+2 [outside] + Oxidized-Rusticyanins [inside]. EC 1.16.9.1; MetaCyc RXN-12075